A KEGG ortholog group

## Functional classification
* KEGG Orthology (KO) > Brite Hierarchies > Protein families: metabolism > Peptidoglycan biosynthesis and degradation proteins
* Peptidoglycan biosynthesis and degradation proteins > Peptidoglycan biosynthesis and degradation > Structural protein

Name of this ortholog: murein lipoprotein
KEGG ortholog K06078
Symbol: lpp

## Genes in model organisms
* Escherichia coli K-12 MG1655: lpp

## Cross-references
* COG: COG4238

## References
* Sha J et al. The two murein lipoproteins of Salmonella enterica serovar Typhimurium contribute to the virulence of the organism. Infect Immun 72:3987-4003 (2004) doi:10.1128/IAI.72.7.3987-4003.2004
